Pathway figure: During normoxia, HIF-1A is rapidly degraded by the ubiquitin-proteasome pathway
Paper: Identification of Chemical Compounds that Induce HIF-1α Activity. Menghang Xia, et al. Toxicol Sci. 2009 Nov;112(1):153-163. PMC2910898, FIG. 1
Automatic matches of the figure's words to Homo sapiens gene names (unchecked): HIF1A, ARNT, EPO, LDHA

Caption: During normoxia, HIF-1α is rapidly degraded by the ubiquitin-proteasome pathway. However, under hypoxic conditions, prolyl hydroxylase activity is attenuated, which decreases the proteasomal degradation of intracellular HIF-1α. The accumulated HIF-1α heterodimerizes with HIF-1β and translocates into the nucleus. The HIF-1 complex binds to DNA regulatory sequences known as HREs, which are present in the promoter or enhancer regions of HIF-1 target genes. After recruiting transcriptional coactivators, such as p300 and CBP, the expression of target genes including VEGF, EPO, and LDH-A, are initiated. Abbreviations: ARNT = aryl hydrocarbon receptor nuclear translocator; EPO = erythropoietin; LDH = lactate dehydrogenase.
